Receptor: Pde1c
Organism: Mus musculus
Protein name: Dual specificity calcium/calmodulin-dependent 3',5'-cyclic nucleotide phosphodiesterase 1C

Ligands in cell-cell communication lists:
Calm1 (Calmodulin-1): listed by Cain 2020, NicheNet v1, OmniPath ligrecextra; stimulation; PMID 32196115, 15082510, 8557689
Calm2 (Calmodulin-2): listed by Cain 2020, NicheNet v1
Calm3 (Calmodulin-3): listed by Cain 2020